TRNA-queuosine biosynthesis in Staphylococcus aureus (strain N315)

Class: tRNA modification

Member: S-adenosylmethionine:tRNA ribosyltransferase-isomerase, gene queA (SA1466), UniProt P65951, EC 2.4.99.17
  7-aminomethyl-7-carbaguanosine(34) in tRNA + S-adenosyl-L-methionine = epoxyqueuosine(34) in tRNA + adenine + L-methionine + 2 H(+) [RHEA:32155]
  Location: Cytoplasm
  Function: Transfers and isomerizes the ribose moiety from AdoMet to the 7-aminomethyl group of 7-deazaguanine (preQ1-tRNA) to give epoxyqueuosine (oQ-tRNA).
  Evidence for the pathway: by sequence model
Member: NADPH-dependent 7-cyano-7-deazaguanine reductase, gene queF (SA0683), UniProt Q7A6T4, EC 1.7.1.13
  7-aminomethyl-7-carbaguanine + 2 NADP(+) = 7-cyano-7-carbaguanine + 2 NADPH + 3 H(+) [RHEA:13409]
  Location: Cytoplasm
  Function: Catalyzes the NADPH-dependent reduction of 7-cyano-7-deazaguanine (preQ0) to 7-aminomethyl-7-deazaguanine (preQ1).
  Evidence for the pathway: by sequence model
Member: Queuine tRNA-ribosyltransferase, gene tgt (SA1465), UniProt P66905, EC 2.4.2.29
  7-aminomethyl-7-carbaguanine + guanosine(34) in tRNA = 7-aminomethyl-7-carbaguanosine(34) in tRNA + guanine [RHEA:24104]
  Cofactors: Zn(2+)
  Evidence for the pathway: by sequence model
